Peptidoglycan biosynthesis in Dechloromonas aromatica (strain RCB)

Class: Cell wall biogenesis

Member: D-alanine--D-alanine ligase, gene ddl (Daro_3496), UniProt Q47AA6, EC 6.3.2.4
  2 D-alanine + ATP = D-alanyl-D-alanine + ADP + phosphate + H(+) [RHEA:11224]
  Cofactors: Mg(2+), Mn(2+)
  Location: Cytoplasm
  Function: Cell wall formation.
  Evidence for the pathway: by sequence model
Member: Phospho-N-acetylmuramoyl-pentapeptide-transferase, gene mraY (Daro_3501), UniProt Q47AA1, EC 2.7.8.13
  UDP-N-acetyl-alpha-D-muramoyl-L-alanyl-gamma-D-glutamyl-meso-2,6-diaminopimeloyl-D-alanyl-D-alanine + di-trans,octa-cis-undecaprenyl phosphate = di-trans,octa-cis-undecaprenyl diphospho-N-acetyl-alpha-D-muramoyl-L-alanyl-D-glutamyl-meso-2,6-diaminopimeloyl-D-alanyl-D-alanine + UMP [RHEA:28386]
  Cofactors: Mg(2+)
  Location: Cell inner membrane; Multi-pass membrane protein
  Function: Catalyzes the initial step of the lipid cycle reactions in the biosynthesis of the cell wall peptidoglycan: transfers peptidoglycan precursor phospho-MurNAc-pentapeptide from UDP-MurNAc-pentapeptide onto the lipid carrier undecaprenyl phosphate, yielding undecaprenyl-pyrophosphoryl-MurNAc-pentapeptide, known as lipid I.
  Evidence for the pathway: by sequence model
Member: Biosynthetic peptidoglycan transglycosylase, gene mtgA (Daro_3906), UniProt Q478U7, EC 2.4.99.28
  [GlcNAc-(1->4)-Mur2Ac(oyl-L-Ala-gamma-D-Glu-L-Lys-D-Ala-D-Ala)](n)-di-trans,octa-cis-undecaprenyl diphosphate + beta-D-GlcNAc-(1->4)-Mur2Ac(oyl-L-Ala-gamma-D-Glu-L-Lys-D-Ala-D-Ala)-di-trans,octa-cis-undecaprenyl diphosphate = [GlcNAc-(1->4)-Mur2Ac(oyl-L-Ala-gamma-D-Glu-L-Lys-D-Ala-D-Ala)](n+1)-di-trans,octa-cis-undecaprenyl diphosphate + di-trans,octa-cis-undecaprenyl diphosphate + H(+) [RHEA:23708]
  Location: Cell inner membrane; Single-pass membrane protein
  Function: Peptidoglycan polymerase that catalyzes glycan chain elongation from lipid-linked precursors.
  Evidence for the pathway: by sequence model
Member: UDP-N-acetylglucosamine 1-carboxyvinyltransferase, gene murA (Daro_3393), UniProt Q47AK9, EC 2.5.1.7
  phosphoenolpyruvate + UDP-N-acetyl-alpha-D-glucosamine = UDP-N-acetyl-3-O-(1-carboxyvinyl)-alpha-D-glucosamine + phosphate [RHEA:18681]
  Location: Cytoplasm
  Evidence for the pathway: by sequence model
Member: UDP-N-acetylenolpyruvoylglucosamine reductase, gene murB (Daro_0044), UniProt Q47K28, EC 1.3.1.98
  UDP-N-acetyl-alpha-D-muramate + NADP(+) = UDP-N-acetyl-3-O-(1-carboxyvinyl)-alpha-D-glucosamine + NADPH + H(+) [RHEA:12248]
  Cofactors: FAD
  Location: Cytoplasm
  Evidence for the pathway: by sequence model
Member: UDP-N-acetylmuramate--L-alanine ligase, gene murC (Daro_3497), UniProt Q47AA5, EC 6.3.2.8
  UDP-N-acetyl-alpha-D-muramate + L-alanine + ATP = UDP-N-acetyl-alpha-D-muramoyl-L-alanine + ADP + phosphate + H(+) [RHEA:23372]
  Location: Cytoplasm
  Function: Cell wall formation.
  Evidence for the pathway: by sequence model
Member: UDP-N-acetylmuramoylalanine--D-glutamate ligase, gene murD (Daro_3500), UniProt Q47AA2, EC 6.3.2.9
  UDP-N-acetyl-alpha-D-muramoyl-L-alanine + D-glutamate + ATP = UDP-N-acetyl-alpha-D-muramoyl-L-alanyl-D-glutamate + ADP + phosphate + H(+) [RHEA:16429]
  Location: Cytoplasm
  Evidence for the pathway: by sequence model
Member: UDP-N-acetylglucosamine--N-acetylmuramyl-(pentapeptide) pyrophosphoryl-undecaprenol N-acetylglucosamine transferase, gene murG (Daro_3498), UniProt Q47AA4, EC 2.4.1.227
  di-trans,octa-cis-undecaprenyl diphospho-N-acetyl-alpha-D-muramoyl-L-alanyl-D-glutamyl-meso-2,6-diaminopimeloyl-D-alanyl-D-alanine + UDP-N-acetyl-alpha-D-glucosamine = di-trans,octa-cis-undecaprenyl diphospho-[N-acetyl-alpha-D-glucosaminyl-(1->4)]-N-acetyl-alpha-D-muramoyl-L-alanyl-D-glutamyl-meso-2,6-diaminopimeloyl-D-alanyl-D-alanine + UDP + H(+) [RHEA:31227]
  Location: Cell inner membrane; Peripheral membrane protein; Cytoplasmic side
  Evidence for the pathway: by sequence model
